MNXR167739: reaction in the MetaNetX namespace

Reaction: hexadecanoate (MNXM108) + H(+) (MNXM1) + glycerol (MNXM89612) = 2-hexadecanoylglycerol (MNXM35405) + H2O (WATER)
Mass and charge balanced.

The same reaction in each source database:
- Rhea 39963: 2-hexadecanoylglycerol + H2O = glycerol + hexadecanoate + H(+)
